valspodar
organism not stated, Comparative Toxicogenomics Database, MeSH C070272

Valspodar results in decreased activity of protein:
- ABCB1 (PMID 11455017)
